Organism: Cricetulus griseus (Chinese hamster) (Cricetulus barabensis griseus)

Member: Cholesterol 7-alpha-monooxygenase, gene CYP7A1, UniProt P46634, EC 1.14.14.23
  cholesterol + reduced [NADPH--hemoprotein reductase] + O2 = 7alpha-hydroxycholesterol + oxidized [NADPH--hemoprotein reductase] + H2O + H(+) [RHEA:21812]
  Cofactors: heme
  Location: Endoplasmic reticulum membrane; Peripheral membrane protein. Microsome membrane; Peripheral membrane protein
  Function: Catalyzes a rate-limiting step in cholesterol catabolism and bile acid biosynthesis by introducing a hydrophilic moiety at position 7 of cholesterol. Important for cholesterol homeostasis.

Pathway: bile acid biosynthesis (lipid metabolism) in Cricetulus griseus (Chinese hamster) (Cricetulus barabensis griseus).
